Pathway figure: Schematic diagram depicting the regulation of osteoblastic-specific genes expression by lithium through activation of three major signaling pathways, including the canonical Wnt/Beta-catenin, PI3K/Akt and BMP-2 signaling pathways
Paper: The Skeletal-Protecting Action and Mechanisms of Action for Mood-Stabilizing Drug Lithium Chloride: Current Evidence and Future Potential Research Areas. Sok Kuan Wong, et al. Front Pharmacol. 2020;11:430. PMC7154099, F1
Candidate Homo sapiens genes, from OCR of the figure and alias matching: SOST, LRP6, LRP5, GSK3B, SMAD5, SMAD1, APC, PDK1, CTNNB1, NFATC1, RUNX2

Caption: Schematic diagram depicting the regulation of osteoblastic-specific genes expression by lithium through activation of three major signaling pathways, including the canonical Wnt/β-catenin, PI3K/Akt and BMP-2 signaling pathways. In Wnt/β-catenin pathway, lithium inhibits the expression of sclerostin (SOST) as well as increases phosphorylation of GSK3β and accumulation of β-catenin. Through PI3K/Akt pathway, the activation of Akt by lithium leads to the inhibition of GSK3β and downregulation of NFATc1. Lithium also enhances osteogenic differentiation by increasing BMP-2 expression. The effects of lithium are indicated by red arrows. For early stage of osteogenic differentiation, lithium inhibited the expression of osteogenic markers by increasing phosphorylation of suppressor of mothers against decapentaplegics (SMADs) in BMP-2 signal transduction pathway (the effects of lithium are indicated by blue arrows). Arrow pointing upward (↑) indicates an increase and pointing downward (↓) indicates a decrease. Equivalent arrow (↔) indicates no effect.
